molybdenum disulfide
Mus musculus, Comparative Toxicogenomics Database, MeSH C082964

Effects on cell and tissue processes:
- molybdenum disulfide results in increased DNA catabolic process, endonucleolytic, in Lung, Body Fluids (PMID 36641057)
- molybdenum disulfide results in increased neutrophil migration, in Lung (PMID 36641057)
- molybdenum disulfide affects respiratory gaseous exchange by respiratory system, in Lung (PMID 36641057)
